# FFAR3
Type: protein
Organism: Homo sapiens
Identifier: O14843
Protein name: Free fatty acid receptor 3

Targets:
FFAR3 up-regulates the activity of GNA12 by binding. PMID 31160049, PMID 35302493
FFAR3 up-regulates the activity of GNAI1 by binding. PMID 35302493, PMID 31160049
FFAR3 up-regulates the activity of GNAI2 by binding. PMID 35302493
FFAR3 up-regulates the activity of GNAI3 by binding. PMID 31160049
FFAR3 up-regulates the activity of GNAO1 by binding. PMID 35302493
FFAR3 up-regulates the activity of GNAZ by binding. PMID 35302493